MNXR206126: reaction in the MetaNetX namespace

Reaction: N-acetyl-beta-neuraminate + ganglioside GM1 = N-acetylneuraminosyl-D-galactosyl-N-acetyl-D-galactosaminyl-(N-acetylneuraminosyl)-D-galactosyl-D-glucosylceramide dianion + H2O
Not balanced or not checked.
Compounds:
- N-acetyl-beta-neuraminate (MNXM1106047; chebi:58705), C11H18NO9, charge -1, SMILES CC(=O)N[C@H]1[C@H]([C@H](O)[C@H](O)CO)O[C@](O)(C(=O)[O-])C[C@@H]1O
- ganglioside GM1 (MNXM1563993; vmhM:gm1_hs), C56H95N3O31*, charge -1, SMILES [*]C(=O)N[C@@H](CO[C@@H]1O[C@H](CO)[C@@H](O[C@@H]2O[C@H](CO)[C@H](O[C@@H]3O[C@H](CO)[C@H](O)[C@H](O[C@@H]4O[C@H](CO)[C@H](O)[C@H](O)[C@H]4O)[C@H]3NC(C)=O)[C@H](O[C@]3(C(=O)[O-])C[C@H](O)[C@@H](NC(C)=O)[C@H]([C@H](O)[C@H](O)CO)O3)[C@H]2O)[C@H](O)[C@H]1O)[C@H](O)/C=C/CCCCCCCCCCCCC
- N-acetylneuraminosyl-D-galactosyl-N-acetyl-D-galactosaminyl-(N-acetylneuraminosyl)-D-galactosyl-D-glucosylceramide dianion (MNXM1563985; vmhM:gd1a_hs), C67H111N4O39*, charge -2, SMILES [*]C(=O)N[C@@H](CO[C@@H]1O[C@H](CO)[C@@H](O[C@@H]2O[C@H](CO)[C@H](O[C@@H]3O[C@H](CO)[C@H](O)[C@H](O[C@@H]4O[C@H](CO)[C@H](O)[C@H](O[C@]5(C(=O)[O-])C[C@H](O)[C@@H](NC(C)=O)C([C@H](O)[C@H](O)CO)O5)[C@H]4O)[C@H]3NC(C)=O)[C@H](O[C@]3(C(=O)[O-])C[C@H](O)[C@@H](NC(C)=O)C([C@H](O)[C@H](O)CO)O3)[C@H]2O)[C@H](O)[C@H]1O)[C@H](O)/C=C/CCCCCCCCCCCCC
- H2O (WATER; mnx:WATER), H2O, charge 0, SMILES [H]O[H]

The same reaction in each source database:
- VMH NEU21: Water + N-acetylneuraminosyl-D-galactosyl-N-acetyl-D-galactosaminyl-(N-acetylneuraminosyl)-D-galactosyl-D-glucosylceramide dianion => N-acetylneuraminate + ganglioside GM1
- VMH NEU32e: Water + N-acetylneuraminosyl-D-galactosyl-N-acetyl-D-galactosaminyl-(N-acetylneuraminosyl)-D-galactosyl-D-glucosylceramide dianion => N-acetylneuraminate + ganglioside GM1
- VMH NEU38n: Water + N-acetylneuraminosyl-D-galactosyl-N-acetyl-D-galactosaminyl-(N-acetylneuraminosyl)-D-galactosyl-D-glucosylceramide dianion => N-acetylneuraminate + ganglioside GM1
